MNXR105234: Exchange of 7Alpha-Hydroxycholest-4-En-3-One

Reaction: 7alpha-hydroxycholest-4-en-3-one [side 1] = 7alpha-hydroxycholest-4-en-3-one [side 2]
Mass and charge balanced. Transport between compartments.
Compounds:
- 7alpha-hydroxycholest-4-en-3-one (MNXM730346; chebi:17899), C27H44O2, charge 0, SMILES CC(C)CCC[C@@H](C)[C@H]1CC[C@H]2[C@@H]3[C@H](O)CC4=CC(=O)CC[C@]4(C)[C@H]3CC[C@]12C

The same reaction in each source database:
- BiGG EX_xol7aone_e (Exchange of 7Alpha-Hydroxycholest-4-En-3-One): 7alpha-Hydroxycholest-4-en-3-one [model boundary] = 7alpha-Hydroxycholest-4-en-3-one [extracellular]
- BiGG SK_xol7aone_c (Sink for 7Alpha-Hydroxycholest-4-En-3-One): 7alpha-Hydroxycholest-4-en-3-one [model boundary] = 7alpha-Hydroxycholest-4-en-3-one [cytosol]
- BiGG XOL7AONEtr (Lipid, flip-flop intracellular transport): 7alpha-Hydroxycholest-4-en-3-one [endoplasmic reticulum] = 7alpha-Hydroxycholest-4-en-3-one [cytosol]
- VMH XOL7AONEtr: 7alpha-hydroxycholest-4-en-3-one [cytosol] => 7alpha-hydroxycholest-4-en-3-one [endoplasmic reticulum]
